Pathway figure: Mechanism by which phanginin A activated SIK1 to promote glucose uptake in skeletal muscle
Paper: Activation of SIK1 by phanginin A regulates skeletal muscle glucose uptake by phosphorylating HADC4/5/7 and enhancing GLUT4 expression and translocation. Yu Shi, et al. Nat Prod Bioprospect. 2025 Dec;15(1). PMC11977057, F6
Text mining of the figure suggests these Homo sapiens genes: SIK1, HDAC5, HDAC4, HDAC7, JUP, MEF2A

Caption: The mechanism by which phanginin A activated SIK1 to promote glucose uptake in skeletal muscle. SIK1 activation leads to the inactivation of HDAC4/5, relieving the inhibition on MEF2a and consequently promoting GLUT4 expression. Additionally, SIK1 activation induces inactivation of HDAC7, resulting in the upregulation of JUP expression and Akt/AS160 signaling pathway, and thus facilitating GLUT4 translocation
